Curated chemical-gene interactions, Comparative Toxicogenomics Database
Organism: Oncorhynchus mykiss

The compound results in increased activity of protein:
- ABCG2A (PMID 27475308)

Interactions in context:
- the compound affects the reaction [Cholesterol results in increased activity of ABCG2A protein] (PMID 27475308)

Compound: Sulfasalazine (MeSH D012460)
